Rattex (cpd03479) in ModelSEED biochemistry

formula C9H6O2, charge 0, mass 146.0; SMILES O=c1ccc2ccccc2o1; InChIKey ZYGHJZDHTFUPRJ-UHFFFAOYSA-N

Synonyms: 1,2-Benzopyrone; 1,2-benzopyrone; 2-Propenoic acid, 3-(2-hydroxyphenyl)-, delta-lactone; 2H-1-Benzopyran-2-one; 5,6-Benzo-2-pyrone; Benzo-alpha-pyrone; Coumarin; Coumarine

KEGG C05851; MetaCyc COUMARIN, Coumarins; BiGG coumarin

Consumed in:
- H2O + Rattex => H+ + 2-Coumarinate (rxn03403)
- NADPH + H+ + Rattex => NADP + Dihydrocoumarin (rxn24720, EC 1.3.-.-)
- Rattex => 2-Coumarinate (rxn30941)
- NADPH + H+ + Rattex => NADP (rxn45944)